Organism: Pseudomonas aeruginosa PAO1
Location: Cytoplasmic
General function: metabolic process
Specific function: catalytic activity

Gene Ontology:
Function: catalytic activity
Process: metabolic process

Protein: conserved hypothetical protein (PA2471)